A KEGG ortholog group

Functional classification:
KEGG Orthology (KO) > Brite Hierarchies > Protein families: genetic information processing > Transcription machinery
Transcription machinery > Eukaryotic type > RNA polymerase II system > Other transcription-related factors > Little elongation complex (LEC)

Name of this ortholog: little elongation complex subunit 1
KEGG ortholog K26143
Symbol: ICE1

Genes in model organisms:
Homo sapiens (human): ICE1
Mus musculus (house mouse): Ice1
Rattus norvegicus (rat): Ice1
Danio rerio (zebrafish): ice1

References:
Smith ER et al. The little elongation complex regulates small nuclear RNA transcription. Mol Cell 44:954-65 (2011) PMID:22195968
